Organism: Homo sapiens
Source: DisGeNet, disease

Members (3):
- AHCY, GNMT, MAT1A

Category: Hepatic methionine adenosyltransferase deficiency